Organism: Homo sapiens
Source: UbiBrowser, known E3 ligase substrates

Substrates (4):
- GCM1 (GCM transcription factor 1)
- MSX2 (msh homeobox 2): PMID 31548378
- CCNE2 (cyclin E2): PMID 17298674
- CCNE1 (cyclin E1): PMID 17298674

E3 family: F-box
E3 ubiquitin ligase: FBXW2 (F-box and WD repeat domain containing 2)
